ADAM1A (Homo sapiens): relations recorded in Comparative Toxicogenomics Database

ADAM1A is affected by N,N-diethyl-m-toluamide [PMID 28991164]; fipronil [PMID 28991164]; methylmercury chloride [PMID 28001369]; sunitinib [PMID 31533062]; valproic acid [PMID 23179753, 28001369].